A lipid-related gene of Mus musculus (LIPID MAPS Proteome Database).

Similarity: Belongs to the cytochrome P450 family.
GO function: 1-alpha,25-dihydroxyvitamin D3 24-hydroxylase activity (IEA); 25-hydroxycholecalciferol-24-hydroxylase activity (IMP); heme binding (IEA); iron ion binding (IEA)
GO process: osteoblast differentiation (IEA); response to vitamin D (IEA); vitamin D metabolic process (IMP)
GO component: mitochondrion (IDA)
Domains: Cytochrome P450; Cytochrome P450, E-class, group I; Cytochrome P450, conserved site

This is Cyp24a1, cytochrome P450, family 24, subfamily a, polypeptide 1 (Mus musculus).